MNXR132081: glutathione transferase

Reaction: 2,4-dinitrophenyl-S-glutathione + H(+) + bromide = 2,4-dinitrobromobenzene + glutathione
Mass and charge balanced.
Compounds:
- 2,4-dinitrophenyl-S-glutathione (MNXM1101886; chebi:133977), C16H18N5O10S, charge -1, SMILES [NH3+][C@@H](CCC(=O)N[C@@H](CSC1=C([N+](=O)[O-])C=C([N+](=O)[O-])C=C1)C(=O)NCC(=O)[O-])C(=O)[O-]
- H(+) (MNXM1; mnx:PROTON), H, charge 1, SMILES [H+]
- bromide (MNXM740736; chebi:15858), Br, charge -1, SMILES [Br-]
- 2,4-dinitrobromobenzene (MNXM34530; chebi:58999), C6H3BrN2O4, charge 0, SMILES O=[N+]([O-])C1=CC=C(Br)C([N+](=O)[O-])=C1
- glutathione (MNXM490899; chebi:57925), C10H16N3O6S, charge -1, SMILES [NH3+][C@@H](CCC(=O)N[C@@H](CS)C(=O)NCC(=O)[O-])C(=O)[O-]
EC numbers: 2.5.1.18 (glutathione transferase)

The same reaction in each source database:
- SABIO-RK 13496: Reduced glutathione + 1-Bromo-2,4-dinitrobenzene = S-(2,4-Dinitrophenyl)glutathione + Hydrobromic acid
